Automatic matches of the figure's words to Homo sapiens gene names (unchecked): OAT, IRAK1, AIM2, CASP1

Caption: Once L. monocytogenes accesses the cytosol it is rarely exposed to extracellular host defenses, as such, detection by cytosolic innate immune sensors is likely critical for combating infection. Likewise, as L. monocytogenes must access the cytosol to cause to disease, avoidance or direct inhibition of the cytosolic innate immune system is likely critical for L. monocytogenes’ virulence. Indeed, multiple cytosolic innate immune pathways have been demonstrated to recognize L. monocytogenes infection (reviewed in ). Briefly, peptidoglycan fragments of L. monocytogenes can activate nucleotide binding oligomerization domain (NOD) proteins leading to phosphorylation of p38 mitogen-activated protein kinase (MAPK) and transcription factor NF-κB activation further leading to inflammatory cytokine production (; ). Further, NOD signaling can synergize with interferon (IFN) signaling to enhance the host innate response (), although it should be noted that type I IFN induction has been shown to inversely correlate with host protection (; ; ). More recently, cyclic-di-nucleotides secreted by L. monocytogenes have been shown to be recognized by the STING/IRF3 pathway resulting in the production of type I IFNs (; ). Additionally, as will be highlighted in this chapter, L. monocytogenes has been reported to activate the inflammasome through a variety of receptors, ultimately resulting in activation of Caspase-1 (). Caspase-1 activation leads to an inflammatory cell death, pyroptosis, release of the pro-inflammatory cytokines IL-1β and IL-18, and the production and release of lipid mediators known as eicosanoids (). The engagement of these innate pathways resulting in the production of pro-inflammatory cytokines and recruitment of innate immune cells is hypothesized to be critical in the development of adaptive immunity.
Paper: Listeria monocytogenes and the inflammasome: from cytosolic bacteriolysis to tumor immunotherapy. Erin Theisen, et al. Curr Top Microbiol Immunol. ;397:133-160. PMC5027901, F1
Pathway figure: Listeria monocytogenes and the inflammasome: from cytosolic bacteriolysis to tumor immunotherapy
